A human signalling or metabolic network element (an asterisk marks a variant)

Definition:
Palmitate -- (ACSL,ACSBG) >> CPT1A/B/C >> CPT2 -> Palmitoyl-CoA

Steps:
Step 1: Palmitate (Hexadecanoic acid) is converted or moved to Palmitoyl-CoA by (ACSL,ACSBG) (ACSL1, ACSL3, ACSL4, ACSL5, ACSL6, ACSBG1, ACSBG2), then CPT1A/B/C (CPT1A, CPT1B, CPT1C), then CPT2.

Metabolites:
  Palmitate (C00249)
  Palmitoyl-CoA (C00154)

Genes:
  ACSL1; acyl-CoA synthetase long chain family member 1 (GeneID 2180)
  ACSL3; acyl-CoA synthetase long chain family member 3 (GeneID 2181)
  ACSL4; acyl-CoA synthetase long chain family member 4 (GeneID 2182)
  ACSL5; acyl-CoA synthetase long chain family member 5 (GeneID 51703)
  ACSL6; acyl-CoA synthetase long chain family member 6 (GeneID 23305)
  ACSBG1; acyl-CoA synthetase bubblegum family member 1 (GeneID 23205)
  ACSBG2; acyl-CoA synthetase bubblegum family member 2 (GeneID 81616)
  CPT1A; carnitine palmitoyltransferase 1A (GeneID 1374)
  CPT1B; carnitine palmitoyltransferase 1B (GeneID 1375)
  CPT1C; carnitine palmitoyltransferase 1C (GeneID 126129)
  CPT2; carnitine palmitoyltransferase 2 (GeneID 1376)

This network is beta-Oxidation, acyl-CoA synthesis.
KEGG network element N00765, Homo sapiens
Type: Reference

Network maps:
  beta-Oxidation in mitochondria (nt06020)

Pathways:
  Fatty acid degradation (hsa00071)
